Pathway: glutathione biosynthesis
Organism: Baumannia cicadellinicola subsp. Homalodisca coagulata

Class: Sulfur metabolism

Sub-pathway: glutathione from L-cysteine and L-glutamate
Step 1 of 2: Glutamate--cysteine ligase, gene gshA (BCI_0201), UniProt Q1LTQ6, EC 6.3.2.2
  L-cysteine + L-glutamate + ATP = gamma-L-glutamyl-L-cysteine + ADP + phosphate + H(+) [RHEA:13285]
  Evidence for the pathway: by sequence model
